Controlling skin microbiome as a new bacteriotherapy for inflammatory skin diseases
Controlling skin microbiome as a new bacteriotherapy for inflammatory skin diseases. Yoshihiro Ito, et al. Inflamm Regen. 2022;42:26. PMC9434865, F3

Potentially therapeutic skin microbiota by pathogen elimination. Engraftment of specific skin microbiota that play a role in killing the pathogen is a therapeutic strategy for skin inflammatory diseases such as atopic dermatitis and acne. Colonization of Staphylococcus aureus is inhibited by bacterial metabolites such as antimicrobial peptides (AMPs), autoinducing peptides, and antibiotics. Bacteriophages kill and lyse the bacteria that they infect. Staphylococcus epidermidis promotes the production of AMPs from host cells through the Toll-like receptor 2 (TLR2) response. Dendritic cells (DCs) capture S. epidermidis and induce IL-17A+ CD8T cells via a nonclassical MHC I-restricted pathway. Induced IL-17A+ CD8T cells produce cytokines that stimulate keratinocytes to produce AMPs against pathogens
